enabled by TIM22 Scer
GO-CAM causal activity model. Organism: Saccharomyces cerevisiae S288C.
Gene products: CPX-1629, TIM22

Activities:
1. structural molecule activity, enabled by TIM22 [direct assay, mutant phenotype: PMID 32591483]
   occurs in: mitochondrial inner membrane [PMID 32591483]
   output: CPX-1629 [PMID 32591483]
   part of: protein insertion into mitochondrial inner membrane [PMID 32591483]